MNXR162438: Querine tRNA-ribosyltransferase

Reaction: 7-aminomethyl-7-deazaguaninyl tRNA (MNXM1094045) = 7-aminomethyl-7-carbaguanine (MNXM1104395)
Not balanced or not checked.
Compounds:
- 7-aminomethyl-7-deazaguaninyl tRNA (MNXM1094045; biggM:preqtrna)
- 7-aminomethyl-7-carbaguanine (MNXM1104395; chebi:58703), C7H10N5O, charge 1, SMILES NC1=NC2=C(C(=O)N1)C(C[NH3+])=CN2

The same reaction in each source database:
- BiGG QUERT (Querine tRNA-ribosyltransferase): 7-aminomethyl-7-deazaguaninyl tRNA = 7-aminomethyl-7-deazaguanine
